Ampicillin
KEGG compound C06574
Also called: Anhydrous ampicillin

Properties:
Formula: C16H19N3O4S
Exact mass: 349.1096
Mol weight: 349.41

Classification:
Compounds with biological roles > Antibiotics > beta-Lactams > Penams
Prodrugs [br08324.html]

Comment:
Same as: D00204

Cross-references:
CAS: 69-53-4
PubChem: 8803
ChEBI: 28971
PDB-CCD: AIC[PDBj]
J-GLOBAL: J4.515B
